# Plasminogen (gene PLG, UniProt P06868, HMDBP13495)

Organism: Bos taurus
EC: 3.4.21.7
Specific function: Plasmin dissolves the fibrin of blood clots and acts as a proteolytic factor in a variety of other processes including embryonic development, tissue remodeling, tumor invasion, and inflammation. In ovulation, weakens the walls of the Graafian follicle. It activates the urokinase-type plasminogen activator, collagenases and several complement zymogens, such as C1 and C5. Cleavage of fibronectin and laminin leads to cell detachment and apoptosis. Also cleaves fibrin, thrombospondin and von Willebrand factor. Its role in tissue remodeling and tumor invasion may be modulated by CSPG4. Binds to cells (By similarity).
Domains: Trypsin (PF00089), Kringle (PF00051), PAN_1 (PF00024)

## Pathways
Complement and coagulation cascades (map04610); Influenza A (map05164); Neuroactive ligand-receptor interaction (map04080); Staphylococcus aureus infection (map05150)

## Associated metabolites
Fibrin

## Gene Ontology
Biological process: response to heat; tissue remodeling; blood coagulation; fibrinolysis
Cellular component: extracellular region
Molecular function: protein domain specific binding; serine-type endopeptidase activity; receptor binding

## References
PMID 6148961, PMID 3356193, PMID 3846532